FBLN1 (Homo sapiens): relations recorded in Comparative Toxicogenomics Database
Pathway Commons computed the links between genes from records about chemicals. Many just mean that two genes share a chemical or a treatment in the cited papers.

FBLN1 has its expression controlled by INS [PMID 28628672]; NOG [PMID 27188386].
FBLN1 is affected by 17beta-estradiol [PMID 23019147, 25321415, 32145629, 32622090]; 2,3,7,8-tetrachlorodibenzodioxine [PMID 21570461, 34747641, 36370075]; 3-Nitrobenzanthrone [PMID 34036453]; 3-isobutyl-1-methyl-7H-xanthine [PMID 28628672]; 4-phenylbutyric acid [PMID 14583596]; 5-azacytidine [PMID 21245298]; 5-fluorouracil [PMID 15205334, 17039268]; 6alpha-methylprednisolone [PMID 19192274]; 8-Br-cAMP [PMID 15774544]; Arsenic Trioxide [PMID 25555879]; L-ascorbic acid [PMID 25555879]; Selenium [PMID 19244175]; Vitamin E [PMID 19244175]; acrylamide [PMID 28959563, 32763439]; aflatoxin B1 [PMID 23630614, 25378103, 30157460, 32234424]; amphotericin B [PMID 28534445]; azathioprine [PMID 19192274]; belinostat [PMID 26272509, 27188386]; benzo[a]pyrene [PMID 27901495, 30157460, 32234424]; benzo[e]pyrene [PMID 30157460]; bis(2-ethylhexyl) phthalate [PMID 31163220]; bisphenol A [PMID 26364221, 28628672, 29275510, 30903817, 30951980, 31601247 and 1 more]; bisphenol F [PMID 28628672]; butan-1-ol [PMID 29432896]; calcitriol [PMID 26485663].
FBLN1 is affected by cobalt dichloride [PMID 22079246]; copper(II) sulfate [PMID 19549813, 19789285]; cytarabine [PMID 21198554]; dexamethasone [PMID 28628672]; dorsomorphin [PMID 27188386]; doxorubicin [PMID 15205334, 29803840]; fulvestrant [PMID 31601247]; genistein [PMID 23019147]; glycidyl methacrylate [PMID 36641056]; hydrogen peroxide [PMID 20044591]; indometacin [PMID 28628672]; isotretinoin [PMID 20436886]; ivermectin [PMID 32959892]; medroxyprogesterone acetate [PMID 15774544]; menadione [PMID 20044591]; methapyrilene [PMID 30157460]; methotrexate [PMID 19192274]; methylarsonous acid [PMID 24625837]; methylmercury chloride [PMID 23179753]; mifepristone [PMID 15774544, 17584828]; paracetamol [PMID 22230336, 33387578]; phenylmercury acetate [PMID 26272509, 27188386]; pioglitazone [PMID 30031879]; potassium chromate [PMID 22714537]; potassium dichromate [PMID 23718831].
FBLN1 is affected by prednisolone [PMID 19192274]; progesterone [PMID 15774544]; sarin [PMID 19522546]; silicon dioxide [PMID 23806026, 25895662]; sodium arsenite [PMID 18812580, 22714537, 29301061, 29361514, 32844245, 37682722]; sodium aurothiomalate [PMID 19192274]; sunitinib [PMID 31533062]; temozolomide [PMID 31758290]; tert-butyl hydroperoxide [PMID 15336504]; trichostatin A [PMID 24935251, 26272509, 27188386]; triclosan [PMID 30510588]; tunicamycin [PMID 22378314]; valproic acid [PMID 23179753, 24935251, 25979313, 28001369]; vorinostat [PMID 27188386]; zoledronic acid [PMID 24714768, 28871336].